MNXR178892: TRANS-RXNAVI-26524.ce.brachyexp.CPD-9386_CPD-9386

Reaction: PMF (MNXM01) [side 1] + perosamine (MNXM1104399) [side 1] = PMF (MNXM01) [side 2] + perosamine (MNXM1104399) [side 2]
Mass and charge balanced. Transport between compartments.
Compounds:
- PMF (MNXM01; mnx:PMF), H, charge 1, SMILES [H+]
- perosamine (MNXM1104399; chebi:32571), C6H13NO4, charge 0, SMILES C[C@@H](O)[C@@H](N)[C@H](O)[C@H](O)C=O

The same reaction in each source database:
- ModelSEED rxn29606 (TRANS-RXNAVI-26524.ce.brachyexp.CPD-9386_CPD-9386): H+ [outside] + D-perosamine [outside] = H+ [inside] + D-perosamine [inside]
